ZNF512B: innate immunity interactions
Curated in InnateDB. Organism: Homo sapiens.

- ZNF512B interacts with SMAD1 (physical association). two hybrid, PMID 15231748